Candidate Homo sapiens genes, from OCR of the figure and alias matching: CDC25B, CDC25C, WEE1, ARID1A

Caption: A comprehensive model showing how HIV-gp120 and cocaine effect energy sensor AMPKs signaling mechanism and epigenetic signature lead neurotoxicity. HIV infection and HIV envelop protein (gp120) leads to altered AMP/ATP ratio and AMPKs activations’ which influence mitochondrial biogenesis and subsequent induction of MAP/Tau and CDC25B/C mediated epigenetic remodeling SWI/SNF complex, and that may lead neurotoxicity.
Paper: HIV and Cocaine Impact Glial Metabolism: Energy Sensor AMP-activated protein kinase Role in Mitochondrial Biogenesis and Epigenetic Remodeling. Thangavel Samikkannu, et al. Sci Rep. 2016;6:31784. PMC4989157, F7
Pathway figure: HIV and Cocaine Impact Glial Metabolism: Energy Sensor AMP-activated protein kinase Role in Mitochondrial Biogenesis and Epigenetic Remodeling
